Disease: Marshall-Smith syndrome
KEGG disease H01834
Category: Congenital malformation

Marshall-Smith syndrome (MSS) is a distinct malformation syndrome characterized by accelerated skeletal maturation, relative failure to thrive, respiratory difficulties, mental retardation, and unusual facies, including prominent forehead, shallow orbits, blue sclerae, depressed nasal bridge, and micrognathia. The majority of reported cases died in infancy or early childhood commonly from respiratory compromise. A study demonstrates that NFIX haploinsufficiency is responsible for MSS.

Genes:
NFIX (nuclear factor I X)

Classification:
Human diseases in ICD-11 classification > 20 Developmental anomalies > Multiple developmental anomalies or syndromes > LD2C  Overgrowth syndromes

Cross-references:
ICD-11: LD2C
MeSH: C536026
OMIM: 602535

References:
Marshall RE et al. Syndrome of accelerated skeletal maturation and relative failure to thrive: a newly recognized clinical growth disorder. J Pediatr 78:95-101 (1971) PMID:4321601
Adam MP et al. Marshall-Smith syndrome: natural history and evidence of an osteochondrodysplasia with connective tissue abnormalities. Am J Med Genet A 137:117-24 (2005) doi:10.1002/ajmg.a.30580
Malan V et al. Distinct effects of allelic NFIX mutations on nonsense-mediated mRNA decay engender either a Sotos-like or a Marshall-Smith syndrome. Am J Hum Genet 87:189-98 (2010) doi:10.1016/j.ajhg.2010.07.001
Shaw AC et al. Phenotype and natural history in Marshall-Smith syndrome. Am J Med Genet A 152A:2714-26 (2010) doi:10.1002/ajmg.a.33709
